alpha-Tocopherol
Mus musculus, Comparative Toxicogenomics Database, MeSH D024502

Alpha-Tocopherol results in increased expression of mRNA:
- Jun, Orm1 (PMID 19000923)
- Cyp3a11 (PMID 15649653)
- Cyp3a13 (PMID 26102010)
- Pax3 (PMID 12739027)

Alpha-Tocopherol results in increased expression of protein:
- Jun, Orm1, Prl2c3 (PMID 20025956)
- Cyp3a11, Cyp3a13 (PMID 26102010)

Alpha-Tocopherol results in decreased expression of mRNA:
- Cyp2b10, Cyp2b9 (PMID 26102010)

Alpha-Tocopherol results in increased expression of:
- Cyp3a11 (PMID 16008107)

Alpha-Tocopherol affects the localization of protein:
- Diablo (PMID 15582575)

Alpha-Tocopherol results in decreased susceptibility to protein:
- Tnf (PMID 10588948)

Interactions in context:
- alpha-Tocopherol inhibits the reaction [7-ketocholesterol results in decreased expression of ABCD1 mRNA] (PMID 29065513)
- alpha-Tocopherol inhibits the reaction [7-ketocholesterol results in decreased expression of ABCD3 mRNA] (PMID 29065513)
- alpha-Tocopherol inhibits the reaction [AGT protein results in increased expression of PSMC6 protein] (PMID 17532611)
- alpha-Tocopherol inhibits the reaction [AGT protein results in increased phosphorylation of NFKBIA protein] (PMID 17532611)
- alpha-Tocopherol inhibits the reaction [[Streptozocin results in increased abundance of Blood Glucose] which results in decreased expression of ALAD protein] (PMID 7728901)
- alpha-Tocopherol inhibits the reaction [Endosulfan results in decreased activity of BCHE protein] (PMID 24299906)
- [alpha-Tocopherol co-treated with Nimodipine] inhibits the reaction [Dibutyl Phthalate results in decreased expression of BDNF protein] (PMID 30776390)
- [alpha-Tocopherol co-treated with Nimodipine] inhibits the reaction [Dibutyl Phthalate results in increased expression of CASP3 protein] (PMID 30776390)
- alpha-Tocopherol inhibits the reaction [7-ketocholesterol results in increased cleavage of CASP3 protein] (PMID 29065513)
- alpha-Tocopherol inhibits the reaction [Dibutyl Phthalate results in increased expression of CASP3 protein] (PMID 30776390, 31712109)
- alpha-Tocopherol inhibits the reaction [Dibutyl Phthalate results in increased expression of CASP9 protein] (PMID 31712109)
- alpha-Tocopherol inhibits the reaction [Vitamin E deficiency results in increased expression of CCL2 protein] (PMID 19735175)
- [alpha-Tocopherol co-treated with Nimodipine] inhibits the reaction [Dibutyl Phthalate results in decreased phosphorylation of CREB1 protein] (PMID 30776390)
- [alpha-Tocopherol co-treated with SB 239063] inhibits the reaction [Ozone promotes the reaction [Ovalbumin results in increased expression of CXCL1 mRNA]] (PMID 29284473)
- alpha-Tocopherol inhibits the reaction [[Dietary Fats co-treated with Fructose] results in increased expression of CYP1A2 mRNA] (PMID 26102010)
- alpha-Tocopherol inhibits the reaction [[Dietary Fats co-treated with Fructose] results in increased expression of CYP2C29 protein] (PMID 26102010)
- alpha-Tocopherol inhibits the reaction [[Dietary Fats co-treated with Fructose] results in increased expression of CYP3A11 mRNA] (PMID 26102010)
- alpha-Tocopherol inhibits the reaction [DCD protein results in increased phosphorylation of NFKBIA protein] (PMID 17532611)
- [alpha-Tocopherol co-treated with SB 239063] inhibits the reaction [Ovalbumin promotes the reaction [Ozone results in increased activity of GPX1 protein]] (PMID 29284473)
- alpha-Tocopherol inhibits the reaction [cumene hydroperoxide results in decreased uptake of GUSB protein] (PMID 19135433)
- alpha-Tocopherol inhibits the reaction [cumene hydroperoxide results in increased secretion of GUSB protein] (PMID 19135433)
- Ascorbic Acid inhibits the reaction [alpha-Tocopherol affects the activity of HP protein polymorphism] (PMID 19769483)
- alpha-Tocopherol inhibits the reaction [Ozone promotes the reaction [Ovalbumin results in increased expression of IFNG protein]] (PMID 29284473)
- [alpha-Tocopherol co-treated with SB 239063] inhibits the reaction [Ozone promotes the reaction [Ovalbumin results in increased expression of IL13 protein]] (PMID 29284473)
- alpha-Tocopherol inhibits the reaction [Ozone promotes the reaction [Ovalbumin results in increased expression of IL17A mRNA]] (PMID 29284473)
- alpha-Tocopherol inhibits the reaction [cumene hydroperoxide results in increased secretion of IL1B protein] (PMID 19135433)
- alpha-Tocopherol inhibits the reaction [Dibutyl Phthalate results in increased expression of IL1B protein] (PMID 31712109)
- alpha-Tocopherol inhibits the reaction [Vitamin E deficiency results in increased expression of IL1B mRNA] (PMID 19735175)
- alpha-Tocopherol inhibits the reaction [Ozone promotes the reaction [Ovalbumin results in increased expression of IL5 mRNA]] (PMID 29284473)
- alpha-Tocopherol inhibits the reaction [Lipopolysaccharides results in increased secretion of IL6 protein] (PMID 15630180)
- alpha-Tocopherol inhibits the reaction [Ozone promotes the reaction [Ovalbumin results in increased expression of IL6 protein]] (PMID 29284473)
- alpha-Tocopherol inhibits the reaction [Dibutyl Phthalate results in increased expression of MAPK1 protein] (PMID 30776390)
- [Nimodipine co-treated with alpha-Tocopherol] inhibits the reaction [Dibutyl Phthalate results in increased expression of and results in increased phosphorylation of MAPK1 protein] (PMID 30776390)
- alpha-Tocopherol inhibits the reaction [[Ovalbumin co-treated with Ozone] results in increased phosphorylation of MAPK14 protein] (PMID 29284473)
- alpha-Tocopherol inhibits the reaction [Dibutyl Phthalate results in increased expression of MAPK3 protein] (PMID 30776390)
- [Nimodipine co-treated with alpha-Tocopherol] inhibits the reaction [Dibutyl Phthalate results in increased expression of and results in increased phosphorylation of MAPK3 protein] (PMID 30776390)
- alpha-Tocopherol inhibits the reaction [cumene hydroperoxide results in increased expression of NOS2 protein] (PMID 19135433)
- alpha-Tocopherol inhibits the reaction [Glucose results in decreased expression of PAX3 mRNA] (PMID 12739027)
- PLTP mutant form results in decreased abundance of alpha-Tocopherol (PMID 16675720)
- alpha-Tocopherol inhibits the reaction [7-ketocholesterol results in decreased expression of PPARA mRNA] (PMID 29065513)
- [alpha-Tocopherol co-treated with Nimodipine] inhibits the reaction [Dibutyl Phthalate results in increased expression of TNF protein] (PMID 30776390)
- alpha-Tocopherol inhibits the reaction [cumene hydroperoxide results in increased secretion of TNF protein] (PMID 19135433)
- alpha-Tocopherol inhibits the reaction [Dibutyl Phthalate results in increased expression of TNF protein] (PMID 30776390, 31712109)
- alpha-Tocopherol inhibits the reaction [Lipopolysaccharides results in increased secretion of TNF protein] (PMID 15630180)
- alpha-Tocopherol inhibits the reaction [Ozone promotes the reaction [Ovalbumin results in increased expression of TNF mRNA]] (PMID 29284473)
- alpha-Tocopherol inhibits the reaction [Vitamin E deficiency results in increased expression of TNF mRNA] (PMID 19735175)

Effects on cell and tissue processes:
- alpha-Tocopherol inhibits the reaction [Endosulfan results in increased alkaline phosphatase activity], in Serum (PMID 24299906)
- alpha-Tocopherol analog results in increased apoptotic process, in Breast, Cell Line, Tumor (PMID 15582575)
- [alpha-Tocopherol co-treated with Nimodipine] inhibits the reaction [Dibutyl Phthalate results in increased apoptotic process], in CA1 Region, Hippocampal, Neurons (PMID 30776390)
- alpha-Tocopherol inhibits the reaction [7-ketocholesterol results in increased apoptotic process], in Oligodendroglia, Cell Line, Transformed (PMID 29065513)
- alpha-Tocopherol inhibits the reaction [Dibutyl Phthalate results in increased apoptotic process], in CA1 Region, Hippocampal, Neurons (PMID 30776390)
- alpha-Tocopherol results in increased apoptotic process, in Breast, Cell Line, Tumor (PMID 15582575)
- Ethidium inhibits the reaction [alpha-Tocopherol results in increased apoptotic process], in Breast, Cell Line, Tumor (PMID 15582575)
- mitoquinone inhibits the reaction [alpha-Tocopherol results in increased apoptotic process], in Breast, Cell Line, Tumor (PMID 15582575)
- [alpha-Tocopherol co-treated with 2-methyl-3-(2-((4-nitrooxybutyloxy)carbonyl)vinyl)phenyl ursodeoxycholic acid ester] inhibits the reaction [Amiodarone results in increased cell death], in Hepatocytes, Cells, Cultured (PMID 17487265)
- [alpha-Tocopherol co-treated with Ursodeoxycholic Acid] inhibits the reaction [Amiodarone results in increased cell death], in Hepatocytes, Cells, Cultured (PMID 17487265)
- alpha-Tocopherol inhibits the reaction [Amiodarone results in increased cell death], in Hepatocytes, Cells, Cultured (PMID 17487265)
- alpha-Tocopherol inhibits the reaction [Dronabinol results in increased cell death], in Macrophages, Cell Line (PMID 24184660)
- alpha-Tocopherol affects cell population proliferation, in Cerebral Cortex, Neurons (PMID 2007576)
- alpha-Tocopherol results in decreased cell population proliferation, in Embryonic Structures, Fibroblasts (PMID 20562578)
- alpha-Tocopherol results in decreased cell population proliferation, in B-Lymphocytes, Cells, Cultured (PMID 7928003)
- alpha-Tocopherol inhibits the reaction [Ozone promotes the reaction [Ovalbumin results in increased cellular extravasation]], in Lung (PMID 29284473)
- alpha-Tocopherol inhibits the reaction [7-ketocholesterol results in increased cellular metabolic process], in Oligodendroglia, Cell Line, Transformed (PMID 29065513)
- alpha-Tocopherol inhibits the reaction [Cannabidiol results in decreased cellular metabolic process], in Mammary Glands, Animal, Cell Line, Tumor (PMID 24910342)
- alpha-Tocopherol inhibits the reaction [resorcinol analog results in decreased cellular metabolic process], in Mammary Glands, Animal, Cell Line, Tumor (PMID 24910342)
- alpha-Tocopherol inhibits the reaction [Methyl Parathion results in decreased chromatin organization], in Spermatozoa (PMID 32294493)
- alpha-Tocopherol inhibits the reaction [Paraquat inhibits the reaction [Progesterone inhibits the reaction [FKBP4 protein affects embryo implantation]]] (PMID 20713718)
- alpha-Tocopherol inhibits the reaction [Methyl Parathion results in decreased epithelial structure maintenance], in Seminiferous Epithelium (PMID 32294493)
- alpha-Tocopherol inhibits the reaction [[Methyl Parathion results in decreased epithelial structure maintenance] which results in increased transepithelial transport], in Seminiferous Epithelium (PMID 32294493)
- [alpha-Tocopherol co-treated with Nimodipine] inhibits the reaction [Dibutyl Phthalate results in decreased glutathione biosynthetic process], in Hippocampus (PMID 30776390)
- alpha-Tocopherol inhibits the reaction [[Dibutyl Phthalate affects glutathione biosynthetic process] which results in decreased abundance of Glutathione], in Spleen (PMID 31712109)
- alpha-Tocopherol inhibits the reaction [Dibutyl Phthalate results in decreased glutathione biosynthetic process], in Hippocampus (PMID 30776390)
- [alpha-Tocopherol co-treated with Nimodipine] inhibits the reaction [[Dibutyl Phthalate results in increased lipid catabolic process] which results in increased abundance of Malondialdehyde], in Hippocampus (PMID 30776390)
- [alpha-Tocopherol co-treated with SB 239063] inhibits the reaction [[Ovalbumin co-treated with Ozone] results in increased lipid catabolic process], in Lung (PMID 29284473)
- alpha-Tocopherol inhibits the reaction [[Dibutyl Phthalate results in increased lipid catabolic process] which results in increased abundance of Malondialdehyde], in Hippocampus (PMID 30776390)
- alpha-Tocopherol inhibits the reaction [Endosulfan results in increased lipid catabolic process], in Liver (PMID 24299906)
- alpha-Tocopherol inhibits the reaction [Methyl Parathion results in increased lipid oxidation], in Testis (PMID 32294493)
- alpha-Tocopherol inhibits the reaction [[Methyl Parathion results in increased lipid oxidation] which results in increased abundance of Lipid Peroxides], in Testis (PMID 32294493)
- alpha-Tocopherol inhibits the reaction [[PINK1 protein affects the susceptibility to Rotenone] which affects long-term synaptic depression], in Corpus Striatum, GABAergic Neurons (PMID 26916954)
- alpha-Tocopherol inhibits the reaction [[PINK1 protein affects the susceptibility to Rotenone] which affects long-term synaptic potentiation], in Corpus Striatum, GABAergic Neurons (PMID 26916954)
- alpha-Tocopherol inhibits the reaction [Amiodarone results in increased membrane lipid catabolic process], in Hepatocytes, Cells, Cultured (PMID 17487265)
- alpha-Tocopherol inhibits the reaction [Lipopolysaccharides results in increased membrane lipid catabolic process], in Liver (PMID 2916180)
- alpha-Tocopherol inhibits the reaction [methylmercuric chloride results in increased membrane lipid catabolic process], in Liver (PMID 8295846)
- alpha-Tocopherol inhibits the reaction [TTPA mutant form results in increased membrane lipid catabolic process], in Brain, Neurons (PMID 11752462)
- alpha-Tocopherol results in decreased membrane lipid catabolic process, in Embryo, Mammalian, Fibroblasts, Cell Line (PMID 1934296)
- alpha-Tocopherol results in decreased membrane lipid catabolic process (PMID 21447382)
- alpha-Tocopherol results in decreased membrane lipid catabolic process, in Epidermis (PMID 9077145)
- [alpha-Tocopherol co-treated with Nimodipine] inhibits the reaction [Dibutyl Phthalate affects memory] (PMID 30776390)
- alpha-Tocopherol inhibits the reaction [Dibutyl Phthalate results in decreased mitochondrion organization], in Spleen, Mitochondria (PMID 31712109)
- [alpha-Tocopherol co-treated with Paraoxon] results in decreased muscle contraction, in Diaphragm (PMID 34506764)
- alpha-Tocopherol promotes the reaction [Paraoxon results in decreased muscle contraction], in Diaphragm (PMID 34506764)
- alpha-Tocopherol inhibits the reaction [tert-Butylhydroperoxide results in increased necrotic cell death], in NIH 3T3 Cells (PMID 28975372)
- alpha-Tocopherol inhibits the reaction [Methyl Parathion results in increased negative regulation of flagellated sperm motility], in Testis (PMID 32294493)
- [SB 239063 co-treated with alpha-Tocopherol] inhibits the reaction [Ozone promotes the reaction [Ovalbumin results in increased neutrophil extravasation]], in Lung (PMID 29284473)
- alpha-Tocopherol inhibits the reaction [7-ketocholesterol results in decreased plasma membrane organization], in Oligodendroglia, Cell Line, Transformed (PMID 29065513)
- alpha-Tocopherol inhibits the reaction [Cannabinoids affects positive regulation of apoptotic process], in Embryo, Mammalian, Tumor Cells, Cultured (PMID 23552853)
- alpha-Tocopherol inhibits the reaction [Methyl Parathion results in increased positive regulation of cell death], in Testis, Spermatozoa (PMID 32294493)
- alpha-Tocopherol results in decreased positive regulation of cell population proliferation, in Neuroglia, Cell Line, Tumor (PMID 23859036)
- alpha-Tocopherol inhibits the reaction [Cannabinoids affects positive regulation of necrotic cell death], in Embryo, Mammalian, Tumor Cells, Cultured (PMID 23552853)
- alpha-Tocopherol inhibits the reaction [7-ketocholesterol results in increased protein lipidation], in Oligodendroglia, Cell Line, Transformed (PMID 29065513)
- [alpha-Tocopherol co-treated with Nimodipine] inhibits the reaction [Dibutyl Phthalate results in increased reactive oxygen species biosynthetic process], in Hippocampus, Intracellular Space (PMID 30776390)
- alpha-Tocopherol inhibits the reaction [Dibutyl Phthalate results in increased reactive oxygen species biosynthetic process], in Hippocampus, Intracellular Space (PMID 30776390)
- alpha-Tocopherol inhibits the reaction [[Dibutyl Phthalate affects reactive oxygen species metabolic process] which results in increased abundance of Reactive Oxygen Species], in Spleen (PMID 31712109)
- alpha-Tocopherol results in decreased regulation of mitochondrial membrane potential, in Breast, Cell Line, Tumor (PMID 15582575)
- alpha-Tocopherol inhibits the reaction [Methyl Parathion results in decreased spermatid development], in Seminiferous Tubules (PMID 32294493)
- alpha-Tocopherol inhibits the reaction [[7-ketocholesterol affects superoxide anion generation] which results in increased abundance of Superoxides], in Oligodendroglia, Cell Line, Transformed (PMID 29065513)
- alpha-Tocopherol inhibits the reaction [Endosulfan results in decreased superoxide dismutase activity], in Liver (PMID 24299906)
- [Heroin affects vitamin E metabolic process] which results in decreased abundance of alpha-Tocopherol, in Liver (PMID 36502556)
